ATG42 (SGD:S000000343)
GO-CAM causal activity model. Organism: Saccharomyces cerevisiae S288C.

Annotated activities:
- ATG42 acts in zymogen activation (part of cellular response to nitrogen starvation; occurs in vacuolar lumen; input PRB1) [genetic interaction: PMID 29514932]
- ATG42 acts in macroautophagy [genetic interaction: PMID 29514932]
- ATG42 acts in zymogen activation (part of cellular response to nitrogen starvation; occurs in vacuolar lumen; input APE1) [genetic interaction: PMID 29514932]
- ATG42 acts in phytochelatin biosynthetic process [genetic interaction: PMID 17408619]
- ATG42 has serine hydrolase activity [high throughput direct assay: PMID 14645503]
- ATG42 has serine-type carboxypeptidase activity; input APE1; occurs in vacuolar lumen; part of cellular response to nitrogen starvation [genetic interaction: PMID 29514932]
- ATG42 has serine-type carboxypeptidase activity; input PRB1; occurs in vacuolar lumen; part of cellular response to nitrogen starvation [genetic interaction: PMID 29514932]
Other statements:
- ATG42 (located in fungal-type vacuole lumen) [direct assay: PMID 29514932]
- ATG42 (located in fungal-type vacuole) [high throughput direct assay: PMID 14562095]